Nampt (MGI:MGI:1929865)
Organism: Mus musculus
Type: Gene Ontology causal activity model

Annotated activities:
- Nampt acts causally upstream of or within NAD+ biosynthetic process [direct assay: PMID 15381699]
- Nampt has nicotinamide phosphoribosyltransferase activity [direct assay: PMID 15381699]
Other statements:
- Nampt (located in cytoplasm) [direct assay: PMID 15381699]